Curated chemical-gene interactions, Comparative Toxicogenomics Database
Organism: Homo sapiens

The compound results in decreased expression of mRNA:
- ABCB1, TOP2A (PMID 18414057)

Interactions in context:
- [the compound co-treated with Curcumin] results in decreased expression of ABCB1 mRNA (PMID 18414057)
- [the compound co-treated with Curcumin] results in decreased expression of GSTP1 mRNA (PMID 18414057)
- [the compound co-treated with Curcumin] results in decreased expression of TOP2A mRNA (PMID 18414057)

Compound: sulfinosine (MeSH C063871)
